Reaction: Periplasmic lipopolysaccharide group O:56 with a short O antigen polysaccharide (MNXM1092167) [side 1] = Periplasmic lipopolysaccharide group O:56 with a short O antigen polysaccharide (MNXM1092167) [side 2]
Mass and charge balanced. Transport between compartments.
Compounds:
- Periplasmic lipopolysaccharide group O:56 with a short O antigen polysaccharide (MNXM1092167; biggM:LPS56_ST)

The same reaction in each source database:
- BiGG: Periplasmic lipopolysaccharide group O:56 with a short O antigen polysaccharide [model boundary] = Periplasmic lipopolysaccharide group O:56 with a short O antigen polysaccharide [periplasm]
- BiGG: Periplasmic lipopolysaccharide group O:56 with a short O antigen polysaccharide [extracellular] = Periplasmic lipopolysaccharide group O:56 with a short O antigen polysaccharide [periplasm]

Names: Lipopolysaccharide with a short O-antigenconsisting of 15 repeat unitsgroup O:56 export; Lipopolysaccharide with long O-antigen consisting of 25 repeat units group O:56 lpt translocase via ATP binding cassette

Source identifiers: BiGG DM_LPS56_ST_p, BiGG LPS56TL
MetaNetX MNXR155894
